Caption: Mapping of the TCA cycle pathways involved in CmPht1;2 Oe1 in response to LP compared with WT based on KEGG. Blue circles indicate metabolites that were downregulated in CmPht1;2 Oe1 compared with WT. Boxes indicate the enzymes involved in this pathway.
Paper: Overexpression of Phosphate Transporter Gene CmPht1;2 Facilitated Pi Uptake and Alternated the Metabolic Profiles of Chrysanthemum Under Phosphate Deficiency. Chen Liu, et al. Front Plant Sci. 2018;9:686. PMC6062769, FIGURE 10
Pathway figure: TCA cycle pathways
